Hernandez_TcellCheckPoints_13april2020 (SBML model, repository soli/trap-spaces-as-siphons) (part 2 of 3)

Nodes starting with "i_" are input nodes and serve to compute stable states. Nodes starting with "f_" are fixed values and should be reduced as they are not important in a first time for the stable states computation.
########## Quality check:
- If there is no input except LCK, it auto-phosphorylates uniquely on Y394: pY394LCK becomes active.
- LCK phosphorylated on any site is stable, even if Y394 always gets auto-phosphorylated.
- If CSK is active and then turned off (LCK on, no negative effect on pY505LCK), there are two stable states where pY505LCK is on and off in the same simulation, depending on whether CSK had time or not to have an effect on pY505LCK before its de-activation.
########## Observations
- LCK/PTPN6/ERK1 feedbacks: the only way to have multistability compatible with an incoherent feedforward loop is by rendering activated PTPN6 insensitive to the consequence of LCK inactivation (add a positive feedback loop on PTPN6).
- At resting steady state, if the simulation starts with non-null Calcium_cyt, it stays because mitochondria is set to 1. Mitochondria should be depending on the cytoskeleton remodelling in one way or another to avoid that. And so should be INF2.
########## Open questions
- Merge TCRalphabeta and pTCR? This will create additional cycles (thus multistability) in the proximal signalling module with PTPN22, LCKactivity,...
- Need to read and include Davidson, D., Zhong, M. C., Pandolfi, P. P., Bolland, S., Xavier, R. J., Seed, B., Li, X., Gu, H. and Veillette, A. (2016) ‘The Csk-Associated Adaptor PAG Inhibits Effector T Cell Activation in Cooperation with Phosphatase PTPN22 and Dok Adaptors’, Cell Reports, 17(10), pp. 2776–2788. doi: 10.1016/j.celrep.2016.11.035. Especially, check when/how is PTPN22 active on relatively to LCK and LIME1.
########## LCK module
Answered questions: * Is it possible to have pS59 phosphorylation without prior pY394 ? Yes. * Does pS59 on SH2 domain of LCK disrupt binding of: - PTPN6? Yes, see PMID:12577055. - PTPN22? Unknown. - PTPRC? Unknown. * In a LCK/LIME1/CSK complex, can other phosphatases act on LCK? - CSK and LCK bind LIME1 through their SH2 domains (PMID:23931554). - PTPN22 binds CSK on its SH3 domain (PMID:23931554). So, a priori, yes? But this hypothesis conpletely dirsupts the model! - PTPN6 binds LCK on its SH2 domain (PMID:23931554) (and is disrupted by S59 phosphorylation). So, no, PTPN6 binding would be prevented by in-place LIME1 binding. - PTPRC binds the SH2 domain of LCK (PMID:23931554) (and is physically excluded from micro-clusters formed after TCR triggering (PMID:23931554)). So, no.
########## CD28 co-stimulation
If no co-stimulation, PP2A is still active because still bound to CD28. Does PP2A have an effect on ZAP70? If yes, how is it possible that NFAT (and DGKA) becomes active if the signal is stopped at ZAP70 activation step?
########## Calcium module
Following TCR engagement: - Calcium influx happens whithin seconds (PMID:23860253) - Cytoskeleton needs elevated calcium for actin rearrangements (PMID:23860253) and vice-versa.
See calcium module sub-model.
########## Apoptosis
APAF1 is an input. How do we decide when it becomes activated? Same question for BBC3.

- CARD11: levels 0-1. Name:Caspase recruitment domain-containing protein 11 Alternative name(s):CARD-containing MAGUK protein 1 (Carma 1) Gene:CARD11 (CARMA1) UniProt:Q9BXL7 HUGO:CARD11 HGNC:16393 "[PKC-theta/PRKCQ] Mediates the activation of the canonical NF-kappa-B pathway (NFKB1) by direct phosphorylation of CARD11 on several serine residues, inducing CARD11 association with lipid rafts and recruitment of the BCL10-MALT1 complex, which then activates IKK complex, resulting in nuclear translocation and activation of NFKB1." PRKCQ UniProt Function (04/08/2016) http://www.uniprot.org/uniprot/Q04759 PMID:19706536 Br
- BCL10: levels 0-1
- MALT1: levels 0-1
- MAP3K7: levels 0-1
- MAP3K3: levels 0-1
- CHUK: levels 0-1. Name:Inhibitor of nuclear factor kappa-B kinase subunit alpha (I-kappa-B kinase alpha, IKK-A, IKK-alpha, IkBKA, IkappaB kinase) (EC:2.7.11.10) Alternative name(s):Conserved helix-loop-helix ubiquitous kinase, I-kappa-B kinase 1 (IKK1), Nuclear factor NF-kappa-B inhibitor kinase alpha (NFKBIKA), Transcription factor 16 (TCF-16) Gene:CHUK (IKKA, TCF16) UniProt:O15111 HUGO:CHUK HGNC:1974 PMID:21187856 Blonska,Lin 2011 (Review) Cited for: MAP3K7 phosphorylates CHUK Cited for: MAP3K3 phosphorylates CHUK
- IKBKG: levels 0-1. Name:NF-kappa-B essential modulator (NEMO) Alternative name(s):FIP-3, IkB kinase-associated protein 1 (IKKAP1), Inhibitor of nuclear factor kappa-B kinase subunit gamma (I-kappa-B kinase subunit gamma, IKK-gamma, IKKG, IkB kinase subunit gamma), NF-kappa-B essential modifier Gene:IKBKG (FIP3, NEMO) UniProt:Q9Y6K9 HUGO:IKBKG HGNC:5961 Description: regulatory subunit PMID:21187856 Blonska,Lin 2011 (Review) =Cited for: CARD11, BCL10 and MALT1 form the CBM complex +Cited for: CBM complex ubiquitinates IKBKG +Cited for: CARD11 binds IKBKG +Cited for: CARD11 ubiquitinates IKBKG ISBN:9780323222754 Ab
- IKBKB: levels 0-1. Name:Inhibitor of nuclear factor kappa-B kinase subunit beta (I-kappa-B-kinase beta, IKK-B, IKK-beta, IkBKB) EC:2.7.11.10 Alternative name(s):I-kappa-B kinase 2 (IKK2), Nuclear factor NF-kappa-B inhibitor kinase beta (NFKBIKB) Gene:IKBKB (IKKB) UniProt:O14920 HUGO:IKBKB HGNC:5960 Description:catalytic subunit PMID:21187856 Blonska,Lin 2011 (Review) Cited for: MAP3K7 phosphorylates IKBKB Cited for: MAP3K3 phosphorylates IKBKB
- NFKBIA: levels 0-1. Name:NF-kappa-B inhibitor alpha Gene:NFKBIA (IKBA, MAD3, NFKBI) Alternative name(s):I-kappa-B-alpha (IkB-alpha, IkappaBalpha), Major histocompatibility complex enhancer-binding protein MAD3 UniProt:P25963 HUGO:NFKBIA HGNC:7797 Sequesters NF-KB.
- NF_KB: levels 0-1. Name:NF-KappaB Description:multiple possible proteins. See TCR activation complexes. PMID:10925251 Khoshnan,...,Nel 2000 (Research article) +Cited for: NFKB needed for BCL-XL and survival in CD4 T cells PMID:14729949 Vasudevan,...,Rangnekar 2004 (Research article) +Cited for: NF-KB down-regulates PTEN levels indirectly in mouse embryo fibroblasts +Cited for: NF-KB sequestres CREBBP in mouse embryo fibroblasts +Cited for: NF-KB-sequestred CREBBP cannot activate PTEN in mouse embryo fibroblasts PMID:21983831 Chuang,...,Tan 2011 (Research article) +Cited for: PRKCQ necessary for NFKB activation I
- CREBBP: levels 0-1. Name:CREB-binding protein (EC:2.3.1.48) Gene:CREBBP (CBP) UniProt:Q92793 HUGO:CREBBP HGNC:2348 PMID:14729949 Vasudevan,...,Rangnekar 2004 (Research article) +Cited for: NF-KB sequestres CREBBP in mouse embryo fibroblasts +Cited for: NF-KB-sequestred CREBBP cannot activate PTEN in mouse embryo fibroblasts PMID:21084670 Wen,...,Miller 2010 (Review) =Cited for: CREB, CREBBP -Cited for: CREBBP acetylates histones +Cited for: CREBBP is a cofactor for transcription -Cited for: CREB phosphorylation happens before binding to CREBBP -Cited for: CREB/CREBBP complex activates CREB-responsive genes
- FOXP3: levels 0-1
- CTLA4_out: levels 0-1
- Treg: levels 0-1
- BAD: levels 0-1
- BCL2L1: levels 0-1
- VDAC1: levels 0-1
- CYCS: levels 0-1
- Caspase9: levels 0-1
- Survival: levels 0-1
- Apoptosis: levels 0-1
- RPTOR: levels 0-1
- GYS1: levels 0-1
- Glycogenesis: levels 0-1
- mTORC2: levels 0-1
- mTORC1: levels 0-1
- RPS6KA1: levels 0-1
- RPS6KB1: levels 0-1
- TSC1_TSC2: levels 0-1
- RHEB: levels 0-1
- Growth: levels 0-1
- Triglyceride_synthesis: levels 0-1
- Protein_synthesis: levels 0-1
- NCK1: levels 0-1. Name:Cytoplasmic protein NCK1 Alternative name(s):NCK adaptor protein 1 (Nck-1), SH2/SH3 adaptor protein NCK-alpha Gene:NCK1 (NCK) UniProt:P16333 HUGO:NCK1 HGNC:7664 PMID:20610546 Balagopalan,...,Sommers 2010 Cited for: LCP2's 3 phosphoTYR bind NCK1 Cited for: NCK1 binds between LCP2 and VAV1
- CDC42: levels 0-1. Name:Cell division control protein 42 homolog Alternative name(s):G25K GTP-binding protein Gene:CDC42 UniProt:P60953 HUGO:CDC42 HGNC:1736 Description: Rho family small G-protein PMID:12876557 Rudd,Schneider 2003 +Cited for: RAC and CDC42 activate MAP3K1 PMID:19386893 Huse 2009 (Graphical review) +Cited for: CDC42 activates ARP2/3 through WAS PMID:22981631 Kannan,...,August 2012 +Cited for: The VAV1 GEF can activate CDC42 PMID:23931554 Ventimiglia,Alonso 2013 (Review) -Cited for: CDC42 bind INF2 -Cited for: CDC42 regulates LCK transport PMID:27016526 Srikanth,...,Gwack 2016 +Cited for: RAC1 and
- WAS: levels 0-1. Name:Wiskott-Aldrich syndrome protein (WASp) Gene:WAS (IMD2) UniProt:P42768 HUGO:WAS HGNC:12731 PMID:19290927 Gu,...,Pendergast 2009 (Review) Cited for: WAS actvation is not required during T cell activation Cited for: WAS activation is required after symmetry breaking of migrating T cells PMID:19386893 Huse 2009 (Graphical review) Cited for: CDC42 activates WAS PMID:20610546 Balagopalan,...,Sommers 2010 Cited for: Activated WAS binds ARP2/3 PMID:20969869 Park,...,Iritani 2010 (Review) Cited for: WAS basally inactive Cited for: Active CDC42 and PIP2 activates WAS which activates ARP2/3 Cited f
- RAC1: levels 0-1. Species (id=s713, name=RAC1; TCR_activation_Celine_Hernandez_2.xml) Protein (id=pr59, name=RAC1) Name:Ras-related C3 botulinum toxin substrate 1 Alternative name(s):Cell migration-inducing gene 5 protein, Ras-like protein TC25, p21-Rac1 Gene:RAC1 (TC25), ORF Names:MIG5 UniProt:P63000 HUGO:RAC1 HGNC:9801 Description: Rho family G-protein PMID:10652353 Ohashi,...,Mizuno 2000 (Research article) + Cited for: RAC1 activates LIMK1 PMID:12876557 Rudd,Schneider 2003 + Cited for: RAC and CDC42 activate MAP3K1 PMID:19290927 Gu,...,Pendergast 2009 (Review) + Cited for: WASF2 binds RAC1 and ARP2/3 PMID:19
- WAVE_cplx: levels 0-1. PMID:19386893 Huse 2009 (Graphical review) Cited for: RAC1 activates ARP2/3 through the WAVE complex PMID:20969869 Park,...,Iritani 2010 (Review) Cited for: WAVE complex composition Cited for: WAVE complex activated by RAC1-GTP Cited for: WAVE complex activated by PIP3 Cited for: WAVE complex activated by BAIAP2 Cited for: ABL1 phosphorylates WASF2 participating to its activation
- ARP2_3: levels 0-1. PMID:19290927 Gu,...,Pendergast 2009 (Review) Cited for: WASF2 binds RAC1 and ARP2/3 PMID:19386893 Huse 2009 (Graphical review) Cited for: RAC1 activates ARP2/3 through the WAVE complex Cited for: CDC42 activates ARP2/3 through WAS PMID:20610546 Balagopalan,...,Sommers 2010 (Review) Cited for: Activated WAS binds ARP2/3 PMID:20969869 Park,...,Iritani 2010 (Review) Cited for: Arp2/3 polymerises Actin Cited for: Active CDC42 and PIP2 activates WAS which activates ARP2/3
- PAK1: levels 0-1. Name:Serine/threonine-protein kinase PAK 1 (EC:2.7.11.1) Alternative name(s):Alpha-PAK, p21-activated kinase 1 (PAK-1), p65-PAK Gene:PAK1 UniProt:Q13153 HUGO:PAK1 HGNC:8590 "Activated by interaction with CDC42 and RAC1. Functions as GTPase effector that links the Rho-related GTPases CDC42 and RAC1 to the JNK MAP kinase pathway." PAK1 UniProt Function (16/12/2016) PMID:20969869 Park,...,Iritani 2010 (Review) Cited for: PAK1 activates LIMK1 PMID:27016526 Srikanth,...,Gwack 2016 Cited for: RAC1 and CDC42 activate MAP2K4 and MAP2K7 through PAK1
- LIMK1: levels 0-1. Name:LIM domain kinase 1 (EC:2.7.11.1) (LIMK-1) Gene:LIMK1 (LIMK) UniProt:P53667 HUGO:LIMK1 HGNC:6613 PMID:10652353 Ohashi,...,Mizuno 2000 (Research article) Cited for: ROCK1 activates LIMK1 Cited for: RAC1 activates LIMK1 Cited for: RHOA activates LIMK1 PMID:20969869 Park,...,Iritani 2010 (Review) Cited for: PAK1 activates LIMK1 Cited for: LIMK inhibits CFL1
- CFL1: levels 0-1. Name:Cofilin-1 Alternative name(s):18 kDa phosphoprotein (p18), Cofilin non-muscle isoform Gene:CFL1 (CFL) UniProt:P23528 HUGO:CFL1 HGNC:1874 "[CFL1] Binds to F-actin and exhibits pH-sensitive F-actin depolymerizing activity. Regulates actin cytoskeleton dynamics." CFL1 UniProt Function (04/04/2018) PMID:20969869 Park,...,Iritani 2010 (Review) Cited for: CFL1 depolymerizes F-actin Cited for: LIMK inhibits CFL1
- HCLS1: levels 0-1. Name:Hematopoietic lineage cell-specific protein Alternative name(s):Hematopoietic cell-specific LYN substrate 1, LckBP1, p75 Gene:HCLS1 (HS1) UniProt:P14317 HUGO:HCLS1 HGNC:4844 PMID:16782030 Gomez,...,Burkhardt 2006 Cited for: HCLS1 phosphorylation stabilises VAV1 at the immunological synapse PMID:17259969 Billadeau,...,Gomez 2007 +Cited for: HCLS1 phosphorylation is needed for its activation Cited for: Activated HCLS1 stabilises actin filaments PMID:19290927 Gu,...,Pendergast 2009 -Cited for: HCLS1 activates ACTR2/ACTR3 weakly Cited for: HCLS1 stabilises actin structures Cited for: HCLS1 st
- VAV1: levels 0-1
- SH3BP2: levels 0-1
- ABL1: levels 0-1
- Actin_polymerisation: levels 0-1
- RHOA: levels 0-1. Name:Transforming protein RhoA Alternative name(s):Rho cDNA clone 12 (h12) Gene:RHOA (ARH12, ARHA, RHO12) UniProt:P61586 HUGO:RHOA HGNC:667 Description: Rho family G-protein PMID:10652353 Ohashi,...,Mizuno 2000 (Research article) Cited for: RHOA activates LIMK1 PMID:20610546 Balagopalan,...,Sommers 2010 (Review) Cited for: VAV1 activates RHOA PMID:20969869 Park,...,Iritani 2010 (Review) Cited for: RHOA activates ROCK1
- ROCK1: levels 0-1. Name:Rho-associated protein kinase 1 (EC:2.7.11.1) Alternative name(s):Renal carcinoma antigen NY-REN-35, Rho-associated coiled-coil-containing protein kinase 1, Rho-associated coiled-coil-containing protein kinase I (ROCK-I), p160 ROCK-1 (p160ROCK) Gene:ROCK1 UniProt:Q13464 HUGO:ROCK1 HGNC:10251 PMID:10652353 Ohashi,...,Mizuno 2000 (Research article) Cited for: ROCK1 activates LIMK1 PMID:20969869 Park,...,Iritani 2010 (Review) Cited for: RHOA activates ROCK1 Cited for: ROCK1 inhibits MLCP
- MLCP: levels 0-1. Myosin light chain phosphatase Uncertain annotation in UniProt Name:Protein phosphatase 1 regulatory subunit 12A Alternative name(s):Myosin phosphatase-targeting subunit 1 (Myosin phosphatase target subunit 1), Protein phosphatase myosin-binding subunit Gene:PPP1R12A (MBS, MYPT1) UniProt:O14974 HUGO:PPP1R12A HGNC:7618 PMID:20969869 Park,...,Iritani 2010 (Review) Cited for: ROCK1 inhibits MLCP Cited for: MLCP inhibition activates actin contraction/cell migration
- Actin_contraction_migration: levels 0-1
- FYB: levels 0-1
- Adhesion_Integrin: levels 0-1
- IP3R1: levels 0-1. Name:Inositol 1,4,5-trisphosphate receptor type 1 Alternative name(s):IP3 receptor isoform 1 (IP3R 1, InsP3R1), Type 1 inositol 1,4,5-trisphosphate receptor (Type 1 InsP3 receptor) Gene:ITPR1 (INSP3R1) UniProt:Q14643 HUGO:ITPR1 HGNC:6180 PMID:27048564 Taylor,Konieczny 2016 Cited for: Each IP3R of the IP3R tetramer must bind IP3 for it to open Cited for: IP3R is a homo- or hetero- tetramer Citing: PMID:27048566 Alzayady,...,Yule 2016 Citing: PMID:20980441 Taylor,Tovey 2010
- Calcium_ER: levels 0-1. Represents calcium stored in the endoplasmic reticulum (ER). IP3 binds IP3R1 on the ER membrane, causing release of calcium from the ER into the cytoplasm. PMID:26400989 Prakriya,Lewis 2015 (Review) Cited for: Calcium store refill is a slow process
- Calcium_cyt: levels 0-2. Represents calcium present in the cytoplasm. IP3 binds IP3R1 on the Endoplasmic Reticulum (ER) membrane, causing release of calcium from the ER into the cytoplasm. PMID:26400989 Prakriya,Lewis 2015 (Review) Cited for: Calcium store refill is a slow process
- SERCA: levels 0-1
- STIM1: levels 0-1
- ORAI1: levels 0-1
- PMCA: levels 0-1
- Mitochondria: levels 0-1
- Calmodulin: levels 0-1. Name:Calmodulin (CaM) Description:3 potential proteins. See TCR activation complexes. PMID:15928679 Macian 2005 (Review) +Cited for: Ca++ binds Calmodulin +Cited for: Ca++-bound Calmodulin activates Calcineurin PMID:26400989 Prakriya,Lewis 2015 (Review) +Cited for: Ca++ binds Calmodulin -Cited for: Ca++-bound Calmodulin binds ORAI1 -Cited for: ER refilling not sufficient for reversing the SOCE, may imply CaM
- Calcineurin: levels 0-1. Name:Serine/threonine-protein phosphatase 2B catalytic subunit alpha isoform (EC:3.1.3.16) Alternative name(s):CAM-PRP catalytic subunit, Calmodulin-dependent calcineurin A subunit alpha isoform Gene:PPP3CA (CALNA, CNA) UniProt:Q08209 HUGO:PPP3CA HGNC:9314 Description: Calcineurin complex made out of a catalytic and a regulatory subunit. See TCR activation complexes. "[PPP3CA] Calcium-dependent, calmodulin-stimulated protein phosphatase. Many of the substrates contain a PxIxIT motif." PPP3CA UniProt Function (10/11/2016) "[CABIN1] May serve as a negative regulator of T-cell receptor (TCR) sign
- CAMK4: levels 0-1. Name:Calcium/calmodulin-dependent protein kinase type IV (EC:2.7.11.17) (CaMK IV) Alternative name(s):CaM kinase-GR Gene:CAMK4 (CAMK, CAMK-GR, CAMKIV) UniProt:Q16566 HUGO:CAMK4 HGNC:1464 "Calcium/calmodulin-dependent protein kinase that operates in the calcium-triggered CaMKK-CaMK4 signaling cascade and regulates, mainly by phosphorylation, the activity of several transcription activators, such as CREB1, MEF2D, JUN and RORA, which play pivotal roles in immune response, inflammation, and memory consolidation." CAMK4 UniProt Function (10/11/2016) PMID:21084670 Wen,...,Miller 2010 (Review) +Cited
- CAMK2G: levels 0-1. Name:Calcium/calmodulin-dependent protein kinase type II subunit gamma (CaM kinase II subunit gamma, CaMK-II subunit gamma) EC:2.7.11.17 Gene:CAMK2G (CAMK, CAMK-II, CAMKG) UniProt:Q13555 HUGO:CAMK2G HGNC:1463 "[CAMK2G] Activated by Ca2+/calmodulin. Binding of calmodulin results in conformational change that relieves intrasteric autoinhibition and allows autophosphorylation of Thr-287 which turns the kinase in a constitutively active form and confers to the kinase a Ca2+-independent activity." CAMK2G UniProt Function Enzyme regulation (10/11/2016) citing PMID:14722083 PMID:21187856 Blonska,Lin
- NFAT_nuc: levels 0-1. Name:Nuclear Factor of Activated T cells (NF-AT) Description:5 potential proteins. See TCR activation complexes. Model node represents NFAT localized in the nucleus. +"[GSK3B] Phosphorylates NFATC1/NFATC on conserved serine residues promoting NFATC1/NFATC nuclear export, shutting off NFATC1/NFATC gene regulation, and thereby opposing the action of calcineurin." GSK3B UniProt Function (01/08/2016) PMID:15928679 Macian 2005 (Review) -Cited for: TCR activation without co-stimulation activates NFAT +Cited for: NFAT forms dimer complexes in the absence of FOS and JUN +Cited for: NFAT dimers induce
- PDCD1_out: levels 0-1
- DGKA: levels 0-1
- Anergy: levels 0-1
- RASGRP1: levels 0-1
- HRAS: levels 0-1
- RAF1: levels 0-1
- MAP2K1: levels 0-1
- MAPK3: levels 0-1
- MAPK1: levels 0-1
- ELK1: levels 0-1
- FOS: levels 0-1. Name:Proto-oncogene c-Fos Gene:FOS (G0S7) Alternative name(s):Cellular oncogene fos, G0/G1 switch regulatory protein 7 UniProt:P01100 HUGO:FOS HGNC:3796
- MAP3K1: levels 0-1
- MAP3K11: levels 0-1
- MAP2K4: levels 0-1
- MAP2K7: levels 0-1
- JNK: levels 0-1
- JUN: levels 0-1. Name:Transcription factor AP-1 Alternative name(s):Activator protein 1 (AP1), Proto-oncogene c-Jun (V-jun avian sarcoma virus 17 oncogene homolog), p39 Gene:JUN UniProt:P05412 HUGO:JUN HGNC:6204
- GADD45A: levels 0-1
- ATF2: levels 0-1
- p38: levels 0-1
- RPS6KA4: levels 0-1
- RPS6KA5: levels 0-1. Name:Ribosomal protein S6 kinase alpha-5 (EC:2.7.11.1) (S6K-alpha-5) Alternative name(s):90 kDa ribosomal protein S6 kinase 5, Nuclear mitogen- and stress-activated protein kinase 1, RSK-like protein kinase (RSKL) Gene:RPS6KA5 (MSK1) UniProt;O75582 HUGO:RPS6KA5 HGNC:10434
- CREB1: levels 0-1. Name: Cyclic AMP-responsive element-binding protein 1 (CREB-1, cAMP-responsive element-binding protein 1) Gene:CREB1 UniProt:P16220 HUGO:CREB1 HGNC:2345 "[CREB1] Phosphorylation-dependent transcription factor that stimulates transcription upon binding to the DNA cAMP response element (CRE)" CREB1 UniProt Function (01/08/2016) http://www.uniprot.org/uniprot/P16220 PMID:21084670 Wen,...,Miller 2010 (Review) -Cited for: CREB, CREBBP -Cited for: CREB phosphorylation happens before binding to CREBBP +Cited for: CREB/CREBBP complex directly activates CREB-responsive genes -Cited for: ERK1 or ERK2 ac
- DUSP1: levels 0-1
- IL2: levels 0-1. Name: Interleukin-2 (IL-2) Alternative name(s):T-cell growth factor (TCGF), INN: Aldesleukin Gene:IL2 UniProt:P60568 HUGO:IL2 HGNC:6001 "[IL2] Produced by T-cells in response to antigenic or mitogenic stimulation, this protein is required for T-cell proliferation and other activities crucial to regulation of the immune response." IL2 UniProt Function (01/08/2016) PMID:18059313 Bachman,Oxenius 2007 (Review) +Cited for: IL2 activates proliferation +Cited for: IL2 activates survival +Cited for: IL2 activates differentiation ISBN:9780323222754 Abbas,...,Pillai 2012 (Book) +Cited for: NFAT regulate
- Differentiation: levels 0-1
- Th2: levels 0-1
- PLCG1: levels 0-1

Logical rules
- TCRalphabeta: level 1 if i_pMHCII_binding = 1 and i_pMHCII_agonist = 1 and i_pMHCII_dose = 0 and i_pMHCII_affinity = 1 and PTPN11 = 0 or i_pMHCII_binding = 1 and i_pMHCII_agonist = 1 and i_pMHCII_dose = 1 and i_pMHCII_affinity = 0 and PTPN11 = 0; otherwise 0
   inputs: i_pMHCII_binding (activates), i_pMHCII_agonist (activates), i_pMHCII_dose (dual effect), i_pMHCII_affinity (dual effect), PTPN11 (inhibits)
- pTCR: level 1 if TCRalphabeta = 1 and LCK_activity = 0 and PTPN22 = 0 and FYN = 1 or TCRalphabeta = 1 and LCK_activity = 1 and PTPN22 = 0; otherwise 0
   inputs: TCRalphabeta (activates), LCK_activity (activates), PTPN22 (inhibits), FYN (activates)
- CD28: level 1 if i_CD80 = 0 and i_CD86 = 0 and CTLA4 = 0 and i_ICOSLG = 1 and LCK_activity = 1 or i_CD80 = 0 and i_CD86 = 0 and CTLA4 = 1 and i_ICOSLG = 1 and LCK_activity = 1 and PP2A = 0 or i_CD80 = 0 and i_CD86 = 1 and CTLA4 = 0 and LCK_activity = 1 or i_CD80 = 0 and i_CD86 = 1 and CTLA4 = 1 and LCK_activity = 1 and PP2A = 0 or i_CD80 = 1 and CTLA4 = 0 and LCK_activity = 1 or i_CD80 = 1 and CTLA4 = 1 and LCK_activity = 1 and PP2A = 0; otherwise 0
   inputs: i_CD80 (activates), i_CD86 (activates), CTLA4 (inhibits), i_ICOSLG (activates), LCK_activity (activates), PP2A (inhibits)
- CTLA4: level 1 if i_CD80 = 0 and i_CD86 = 1 or i_CD80 = 1; otherwise 0
   inputs: i_CD80 (activates), i_CD86 (activates)
- IDO_DC: level 1 if CTLA4 = 1; otherwise 0
   inputs: CTLA4 (activates)
- ICOS: level 1 if i_ICOSLG = 1; otherwise 0
   inputs: i_ICOSLG (activates)
- CD6: level 1 if i_ALCAM = 1 and ZAP70 = 1; otherwise 0
   inputs: i_ALCAM (activates), ZAP70 (activates)
- PDCD1: level 1 if i_CD274 = 0 and i_PDCD1LG2 = 1 or i_CD274 = 1; otherwise 0
   inputs: i_CD274 (activates), i_PDCD1LG2 (activates)
- BTLA: level 1 if i_TNFRSF14 = 1 and f_Th1 = 1; otherwise 0
   inputs: i_TNFRSF14 (activates), f_Th1 (activates)
- TIM3: level 1 if i_LGALS9 = 1 and f_Th1 = 1 and f_BAT3 = 0; otherwise 0
   inputs: i_LGALS9 (activates), f_Th1 (activates), f_BAT3 (inhibits)
- OX40: level 1 if i_OX40L = 1; otherwise 0
   inputs: i_OX40L (activates)
- i_cAMP: otherwise 0
- PKA: level 1 if i_cAMP = 1; otherwise 0
   inputs: i_cAMP (activates)
- CD4: level 1 if i_pMHCII_binding = 1; otherwise 0
   inputs: i_pMHCII_binding (activates)
- f_MAL: otherwise 1
- f_UNC119: otherwise 1
- f_RAB11A: otherwise 1
- f_PTPRJ: otherwise 0
- 14-3-3: otherwise 0
- f_PRKDC: otherwise 1
- f_MDM2: otherwise 0
- f_NCKAP1L: otherwise 1
- f_NCKAP1: otherwise 1
- f_BAIAP2: otherwise 1
- f_CYFIP1: otherwise 1
- f_BRK1: otherwise 1
- f_WASF2: otherwise 1
- f_ABI1: otherwise 1
- f_ABI2: otherwise 1
- f_ACTR2: otherwise 1
- f_ACTR3: otherwise 1
- f_PRDX1: otherwise 0
- f_CRACR2A: otherwise 1
- f_ROS: otherwise 0
- f_RCAN1: otherwise 0
- f_CABIN1: otherwise 0
- f_AKAP5: otherwise 0
- f_BBC3: otherwise 0
- f_APAF1: otherwise 0
- f_DEPTOR: otherwise 0
- f_RICTOR: otherwise 1
- f_MLST8: otherwise 1
- f_MTOR: otherwise 1
- f_Glucose: otherwise 1
- MAP2K6: level 1 if MAP3K7 = 0 and MAP3K3 = 1 or MAP3K7 = 1; otherwise 0
   inputs: MAP3K7 (activates), MAP3K3 (activates)
- f_DUSP2: otherwise 0
- f_DUSP4: otherwise 0
- DUSP5: otherwise 0
- f_DUSP6: otherwise 0
- f_DUSP10: otherwise 0
- f_DUSP22: otherwise 0
- f_Axin1: otherwise 0
- f_SMAD3: otherwise 0
- f_Th1: otherwise 0
- f_BAT3: otherwise 0
- INF2: level 1 if CDC42 = 0 and RAC1 = 1 or CDC42 = 1; otherwise 0
   inputs: CDC42 (activates), RAC1 (activates)
- LCK: level 1 if f_MAL = 0 and f_UNC119 = 1 and f_RAB11A = 1 or f_MAL = 1; otherwise 0
   inputs: f_MAL (activates), f_UNC119 (activates), f_RAB11A (activates)
- pY505LCK: level 1 if LCK = 1 and pY505LCK = 0 and CSK = 1 and LIME1 = 0 and PTPRC = 0 or LCK = 1 and pY505LCK = 0 and CSK = 1 and LIME1 = 1 or LCK = 1 and pY505LCK = 1 and LIME1 = 0 and PTPRC = 0 or LCK = 1 and pY505LCK = 1 and LIME1 = 1; otherwise 0
   inputs: LCK (activates), pY505LCK (activates), CSK (activates), LIME1 (activates), PTPRC (inhibits)
- pY394LCK: level 1 if LCK = 1 and pS59LCK = 0 and LIME1 = 0 and PTPN6 = 0 and PTPN22 = 0 and PTPRC = 0 or LCK = 1 and pS59LCK = 0 and LIME1 = 1 and PTPN6 = 0 and PTPN22 = 0 or LCK = 1 and pS59LCK = 1 and LIME1 = 0 and PTPN22 = 0 and PTPRC = 0 or LCK = 1 and pS59LCK = 1 and LIME1 = 1 and PTPN22 = 0; otherwise 0
   inputs: LCK (activates), pS59LCK (activates), LIME1 (activates), PTPN6 (inhibits), PTPN22 (inhibits), PTPRC (inhibits)
- pS59LCK: level 1 if LCK = 1 and pS59LCK = 0 and MAPK3 = 0 and MAPK1 = 1 or LCK = 1 and pS59LCK = 0 and MAPK3 = 1 or LCK = 1 and pS59LCK = 1; otherwise 0
   inputs: LCK (activates), pS59LCK (activates), MAPK3 (activates), MAPK1 (activates)
- LCK_activity: level 1 if CD28 = 0 and CD4 = 1 and pY505LCK = 0 and pY394LCK = 1 or CD28 = 0 and CD4 = 1 and pY505LCK = 1 and pY394LCK = 1 and LIME1 = 1 or CD28 = 1 and pY505LCK = 0 and pY394LCK = 1 or CD28 = 1 and pY505LCK = 1 and pY394LCK = 1 and LIME1 = 1; otherwise 0
   inputs: CD28 (activates), CD4 (activates), pY505LCK (inhibits), pY394LCK (activates), LIME1 (activates)
- CSK: level 1 if PKA = 0 and PAG1 = 0 and LIME1 = 1 or PKA = 0 and PAG1 = 1 or PKA = 1; otherwise 0
   inputs: PKA (activates), PAG1 (activates), LIME1 (activates)
- PAG1: level 1 if TCRalphabeta = 0; otherwise 0
   inputs: TCRalphabeta (inhibits)
- LIME1: level 1 if CD4 = 1; otherwise 0
   inputs: CD4 (activates)